Pathway figure: Kaposi Sarcoma
Paper: Kaposi Sarcoma. Ethel Cesarman, et al. Nat Rev Dis Primers. 2019 Jan 31;5(1):9-9. PMC6685213, Fig. 3 ∣
Text mining of the figure suggests these Homo sapiens genes: PIK3CG, PIK3R3, PIK3CD, MAPK3, MAPK1, MAPK8, MAPK9, MAPK10, KRT15, MAP2K1, MAP2K2, MTOR, PIK3R6, PIK3CA, PIK3CB, RPS6KA4, RPS6KA5, ZAP70, RPS6KA1, PIK3R4, PIK3R5, PLCG1, IKBKG, RPS6KA6, RPS6KA2, RPTOR, AKT2, NFKB1, AKT3, AKT1, RPS6KA3, EIF4EBP1, RPS6KB2, RPS6KB1

Caption: A graphic representation illustrates how Kaposi sarcoma herpesvirus (KSHV) representative viral proteins (in orange) modulate host cellular signalling proteins (in blue) to promote cellular survival and the inhibition of apoptosis. Viral proteins including KSHV K15, K1, viral G protein-coupled receptor (vGPCR) and viral IL-6 (vIL-6) can activate the phosphoinositide 3-kinase (PI3K)–protein kinase B (AKT)–mechanistic target of rapamycin (mTOR) pathway, thereby increasing cell survival and promoting protein synthesis. KSHV ORF36 acts further downstream and directly phosphorylates cellular ribosomal protein S6, which in turn leads to increased global protein synthesis. KSHV ORF36 also phosphorylates JunN-terminal kinase (JNK). Some of the KSHV viral proteins, such as vGPCR, K1 and K15, also activate the extracellular-signal-regulated kinase 1 (ERK1)–ERK2 pathway to promote protein synthesis through the activation of ribosomal S6 kinase (RSK; which in turn phosphorylates S6), and KSHV ORF45 directly binds to RSK, leading to its activation. Note that there is a certain degree of crosstalk between both the PI3K–AKT–mTOR and ERK1–ERK2 pathways. Finally, KSHV viral FLICE inhibitory protein (vFLIP) potently activates nuclear factor-κB (NF-κB) signalling by directly binding NF-κB essential modulator (NEMO). This signalling leads to degradation of the inhibitor of NF-κB, IκBα, and translocation of the NF-κB transcription factors into the nucleus. Dashed lines indicate indirect activation. 4EBP1, eukaryotic translation initiation factor 4E-binding protein 1; eIF4B, eukaryotic translation initiation factor 4B; gp130, membrane glycoprotein 130; MEK, MAPK/ERK kinase; mTORC1, mechanistic TOR complex 1; PLCγ1, phospholipase C, γ1; SRK, Syk-related tyrosine kinase; S6KB1, ribosomal protein S6 kinase.
